EC 3.4.22.35: histolysain

Other names: histolysin
Class: Hydrolases (EC 3.-.-.-) > Acting on peptide bonds (peptidases) (EC 3.4.-.-) > Cysteine endopeptidases (EC 3.4.22.-)
Reaction catalysed:
- Hydrolysis of proteins, including basement membrane collagen and azocasein. Preferential cleavage: Arg-Arg-|-Xaa in small molecule substrates including Z-Arg-Arg-|-NHMec
Comments:
- From the protozoan, Entamoeba histolytica.
- Belongs to peptidase family C1.

Swiss-Prot proteins (2 in 1 organisms):
- Entamoeba histolytica (strain ATCC 30459 / HM-1:IMSS / ABRM): CP2 (Q01958), CP3 (P36184)
